MNXR175668: 3'-phosphoadenylyl-sulfate:protein-tyrosine O-sulfotransferase

Reaction: adenosine 3',5'-bisphosphate (MNXM1103458) + 2 H(+) (MNXM1) + L-tyrosine O-sulfate residue (MNXM21343) = 3'-phosphoadenylyl sulfate (MNXM1104555) + Protein-Tyrosines (MNXM680876)
Mass and charge balanced.
EC numbers: 2.8.2.20 (protein-tyrosine sulfotransferase)

The same reaction in each source database:
- ModelSEED rxn20624 (3'-phosphoadenylyl-sulfate:protein-tyrosine O-sulfotransferase; PROTEIN-TYROSINE-SULFOTRANSFERASE-RXN.c; protein-tyrosine sulfotransferase; tyrosylprotein sulfotransferase): 3-phosphoadenylylsulfate + Protein-Tyrosines = Adenosine 3-5-bisphosphate + H+ + Protein-tyrosine-O-sulfates
- ModelSEED rxn20625 (3'-phosphoadenylyl-sulfate:protein-tyrosine O-sulfotransferase; PROTEIN-TYROSINE-SULFOTRANSFERASE-RXN.g; protein-tyrosine sulfotransferase; tyrosylprotein sulfotransferase): 3-phosphoadenylylsulfate + Protein-Tyrosines = Adenosine 3-5-bisphosphate + H+ + Protein-tyrosine-O-sulfates
